C8y-C8y:N1b+*-*+O1a:N5x+N5x-N5x+N5x
KEGG reaction class RC01422 (atom-type changes at the reaction centre, the different atoms and the matched atoms)

[Substrate-product pairs]
- Hydroxyatrazine / N-Isopropylammelide
- N-Isopropylammelide / Cyanuric acid
- Cyanuric acid / N-Ethylammelide
- Cyanuric acid / N-Cyclopropylammelide

[Reactions]
- Hydroxyatrazine + H2O <=> N-Isopropylammelide + Ethylamine (R05559)
- N-Isopropylammelide + H2O <=> Cyanuric acid + Isopropylamine (R05560)
- N-Ethylammelide + H2O <=> Cyanuric acid + Ethylamine (R05573)
- N-Cyclopropylammelide + H2O <=> Cyanuric acid + Cyclopropylamine (R06972)

[Pathways]
- Atrazine degradation (rn00791)
- Metabolic pathways (rn01100)
- Microbial metabolism in diverse environments (rn01120)

[Orthologs]
- hydroxydechloroatrazine ethylaminohydrolase [EC:3.5.4.43] (K03382)
- N-isopropylammelide isopropylaminohydrolase [EC:3.5.4.42] (K08710)
